Curated chemical-gene interactions, Comparative Toxicogenomics Database
Organism: Carassius carassius

Effects on cell and tissue processes:
- [lead acetate co-treated with Zinc Sulfate co-treated with the compound] results in increased lipid oxidation, in Liver (PMID 24500392)
- the compound results in increased positive regulation of superoxide dismutase activity, in Liver (PMID 24500392)
- [lead acetate co-treated with Zinc Sulfate co-treated with the compound] results in increased positive regulation of superoxide dismutase activity, in Liver (PMID 24500392)

Compound: benzo(k)fluoranthene (MeSH C022921)
